Tetrahydrobioterin (BH4) Pathway: From Metabolism to Neuropsychiatry
Tetrahydrobioterin (BH4) Pathway: From Metabolism to Neuropsychiatry. H. Fanet, et al. Curr Neuropharmacol. 2021 Apr 29;19(5):591-609. PMC8573752, F3

Synthetic pathways for the de novo synthesis, salvage and recycling pathways of BH4. Dotted lines are the non-enzymatic reactions. Neopterin and biopterin are degradation products that are eliminated by the body but cannot be re-transformed into BH4.
